Reactions with no subsystem in Acinetobacter baumannii AB0057
Subsystem of Curated model of A. baumannii AB0057 (BioModels MODEL2406250011), a genome-scale metabolic model of Acinetobacter baumannii AB0057. It holds 18 reactions and 33 genes.

1. ATP synthase (four protons for one ATP), EC 3.6.3.14
   ADP [cytoplasm] + 4 proton [extracellular] + hydrogenphosphate [cytoplasm] → ATP [cytoplasm] + Water [cytoplasm] + 3 proton [cytoplasm]
   Genes: 480119.5.peg.191 and 480119.5.peg.192 and 480119.5.peg.193 and 480119.5.peg.194 and 480119.5.peg.195 and 480119.5.peg.196 and 480119.5.peg.197 and 480119.5.peg.198

2. Cytochrome oxidase bd (ubiquinol-8: 2 protons), EC 1.10.3.14
   2 proton [cytoplasm] + 0.5 O2 [cytoplasm] + Ubiquinol-8 [cytoplasm] → Water [cytoplasm] + 2 proton [extracellular] + Ubiquinone-8 [cytoplasm]
   Genes: (480119.5.peg.1620 and 480119.5.peg.1621) or (480119.5.peg.2185 and 480119.5.peg.2186)

3. FMNH2-dependent monooxygenase, EC 1.14.14.5
   Reduced FMN + Isethionic acid + O2 → FMN + glycolaldehyde + Water + proton + Sulfite  (cytoplasm)
   Genes: g.1744.peg.3432

4. FMNH2-dependent monooxygenase (methanesulfonate), EC 1.14.14.34, 1.14.14.5
   Reduced FMN + methanesulfonate + O2 → formaldehyde + FMN + Water + proton + Sulfite  (cytoplasm)
   Genes: g.1744.peg.3432

5. FMNH2-dependent monooxygenase (ethanesulfonate)
   ethanesulfonate + Reduced FMN + O2 → acetaldehyde + FMN + Water + proton + Sulfite  (cytoplasm)
   Genes: g.1744.peg.3432

6. FMNH2-dependent monooxygenase (butanesulfonate), EC 1.14.14.5
   butanesulfonate + Reduced FMN + O2 → Butanal + FMN + Water + proton + Sulfite  (cytoplasm)
   Genes: g.1744.peg.3432

7. FMNH2 dependent monooxygenase  pentanesulfonate
   Reduced FMN + hexanesulfonate + O2 → FMN + Water + proton + hexanal + Sulfite  (cytoplasm)
   Genes: g.1744.peg.3432

8. FMNH2-dependent monooxygenase (sulfoacetate)
   Reduced FMN + O2 + sulfoacetate → FMN + glyoxylate + Water + proton + Sulfite  (cytoplasm)
   Genes: g.1744.peg.3432

9. ferredoxin oxidoreductase, EC 1.18.1.2
   Reduced ferredoxin + Nicotinamide adenine dinucleotide phosphate ⇌ Oxidized ferredoxin + proton + Nicotinamide adenine dinucleotide phosphate - reduced  (cytoplasm)
   Genes: g.1744.peg.3672 or g.1744.peg.1429

10. Hydrogenase (ubiquinone-8: 2 protons), EC 1.12.99.6
   Hydrogen [cytoplasm] + 2 proton [cytoplasm] + Ubiquinone-8 [cytoplasm] → 2 proton [extracellular] + Ubiquinol-8 [cytoplasm]
   Genes: unknown genes and g.1744.peg.1063 and unknown genes

11. NADH dehydrogenase (ubiquinone-8 ), EC 1.6.5.3
   proton + Nicotinamide adenine dinucleotide - reduced + Ubiquinone-8 → Nicotinamide adenine dinucleotide + Ubiquinol-8  (cytoplasm)
   Genes: g.1744.peg.2344 or g.1744.peg.1929

12. NADH dehydrogenase (ubiquinone-8 & 3.5 protons), EC 1.6.5.3
   4.5 proton [cytoplasm] + Nicotinamide adenine dinucleotide - reduced [cytoplasm] + Ubiquinone-8 [cytoplasm] → 3.5 proton [extracellular] + Nicotinamide adenine dinucleotide [cytoplasm] + Ubiquinol-8 [cytoplasm]
   Genes: g.1744.peg.3422 and g.1744.peg.3156 and g.1744.peg.3529 and g.1744.peg.3474 and g.1744.peg.3542 and g.1744.peg.3522 and g.1744.peg.3593 and g.1744.peg.3366 and g.1744.peg.3366 and g.1744.peg.3717 and g.1744.peg.3547 and g.1744.peg.3423 and g.1744.peg.3246 and g.1744.peg.3656

13. NADH dehydrogenase (demethylmenaquinone-8 & 0 protons), EC 1.6.5.3
   2-Demethylmenaquinone 8 + proton + Nicotinamide adenine dinucleotide - reduced → 2-Demethylmenaquinol 8 + Nicotinamide adenine dinucleotide  (cytoplasm)
   Genes: g.1744.peg.2344 or g.1744.peg.1929

14. Nitrite Reductase (NADH), EC 1.7.1.15, 1.7.1.4
   5 proton + 3 Nicotinamide adenine dinucleotide - reduced + Nitrite → 2 Water + 3 Nicotinamide adenine dinucleotide + Ammonium  (cytoplasm)
   Genes: 480119.5.peg.2274 and 480119.5.peg.2275

15. Nitrite Reductase (NADPH), EC 1.7.1.4
   5 proton + 3 Nicotinamide adenine dinucleotide phosphate - reduced + Nitrite → 2 Water + 3 Nicotinamide adenine dinucleotide phosphate + Ammonium  (cytoplasm)
   Genes: 480119.5.peg.2274 and 480119.5.peg.2275

16. CYTBD2, EC 1.10.3.12
   2 proton [cytoplasm] + Menaquinol 8 [cytoplasm] + 0.5 O2 [cytoplasm] → Water [cytoplasm] + 2 proton [extracellular] + Menaquinone 8 [cytoplasm]
   Genes: (480119.5.peg.1620 and 480119.5.peg.1621) or (480119.5.peg.2185 and 480119.5.peg.2186)

17. NADH dehydrogenase (menaquinone-8 & 0 protons), EC 1.6.5.3
   proton + Menaquinone 8 + Nicotinamide adenine dinucleotide - reduced → Menaquinol 8 + Nicotinamide adenine dinucleotide  (cytoplasm)
   Genes: g.1744.peg.1929 or g.1744.peg.2344

18. biomass263
   0.0030965 10-Formyltetrahydrofolate + 0.0030965 2-Demethylmenaquinone 8 + 0.0030965 5-Methyltetrahydrofolate + 0.0030965 acyl carrier protein + 0.025011 Peptidoglycan polymer (n subunits) + 0.0030965 Adenosylcobalamin + 0.42793 L-alanine + 0.0030965 S-Adenosyl-L-methionine + 0.2467 L-argininium(1+) + 0.20083 L-asparagine + 0.20083 L-aspartate(1-) + 40.1102 ATP + 0.0030965 calcium(2+) + 0.0030965 Chloride + 0.010648 cardiolipin (tetraoctadecanoyl, n-C18:0) + 0.010648 cardiolipin (14-methyl-hexadecanoyl, anteiso-C17) + 0.010648 cardiolipin (15-methyl-hexadecanoyl, iso-C17) + 0.0030965 Coenzyme A + 0.0030965 Co2+ + 0.025011 core oligosaccharide lipid A + 0.084104 CTP + 0.0030965 Cu2+ + 0.076146 L-cysteine + 0.019485 dATP + 0.01256 dCTP + 0.01256 dGTP + DNA replication + 0.019485 dTTP + 0.0030965 Flavin adenine dinucleotide oxidized + 0.0030965 Fe2+ + 0.0030965 Fe3+ + 0.21909 L-glutamine + 0.21909 L-glutamate(1-) + 0.50987 Glycine + 0.0030965 Reduced glutathione + 0.13541 GTP + 35.5403 Water + 0.079264 L-histidine + 0.2418 L-isoleucine + 0.0030965 potassium + 0.37539 L-leucine + 0.28544 L-lysinium(1+) + 0.1278 L-methionine + 0.0030965 magnesium + 0.0030965 Mn2+ + 0.0030965 Menaquinone 8 + 0.0030965 Nicotinamide adenine dinucleotide + 0.0030965 Nicotinamide adenine dinucleotide phosphate + 0.010648 phosphatidylethanolamine (dioctadecanoyl, n-C18:0) + 0.010648 Phosphatidylethanolamine (14-methyl-hexadecanoyl, anteiso-C17) + 0.010648 Phosphatidylethanolamine (15-methyl-hexadecanoyl, iso-C17) + 0.010648 Phosphatidylglycerol (dioctadecanoyl, n-C18:0) + 0.010648 Phosphatidylglycerol (14-methyl-hexadecanoyl, anteiso-C17) + 0.010648 Phosphatidylglycerol (15-methyl-hexadecanoyl, iso-C17) + 0.15452 L-phenylalanine + 0.0030965 Protoheme + 0.18435 L-proline + Protein biosynthesis + 0.0030965 Putrescine + 0.0030965 Pyridoxal 5-phosphate + 0.0030965 Ubiquinone-8 + 0.0030965 Riboflavin + RNA transcription + 0.17946 L-serine + 0.0030965 Siroheme + 0.0030965 sulfate + 0.0030965 Spermidine + 0.0030965 5,6,7,8-Tetrahydrofolate + 0.0030965 Thiamine diphosphate + 0.21107 L-threonine + 0.047202 L-tryptophan + 0.12068 L-tyrosine + 0.025011 Undecaprenyl diphosphate + 0.090832 UTP + 0.35223 L-valine + 0.0030965 Zinc → 0.025011 Peptidoglycan polymer (n-1 subunits) + 40 ADP + 0.0030965 apoprotein + Produced biomass + 0.0030965 Cobinamide + 0.0030965 5,6-Dimethylbenzimidazole + 40 proton + 39.9969 hydrogenphosphate + 0.48461 Diphosphate  (cytoplasm)

Genes: 480119.5.peg.191, 480119.5.peg.192, 480119.5.peg.193, 480119.5.peg.194, 480119.5.peg.195, 480119.5.peg.196, 480119.5.peg.197, 480119.5.peg.198, 480119.5.peg.1620, 480119.5.peg.1621, 480119.5.peg.2185, 480119.5.peg.2186, g.1744.peg.3432, g.1744.peg.3672, g.1744.peg.1429, g.1744.peg.1063, g.1744.peg.1929, g.1744.peg.2344, g.1744.peg.3422, g.1744.peg.3156, g.1744.peg.3529, g.1744.peg.3474, g.1744.peg.3542, g.1744.peg.3522, g.1744.peg.3593, g.1744.peg.3366, g.1744.peg.3717, g.1744.peg.3547, g.1744.peg.3423, g.1744.peg.3246, g.1744.peg.3656, 480119.5.peg.2274, 480119.5.peg.2275